Kallikrein-1 (gene KLK1, UniProt Q07276, HMDBP13674); also called Kidney/pancreas/salivary gland kallikrein, Tissue kallikrein

Organism: Macaca fascicularis
EC: 3.4.21.35
Specific function: Glandular kallikreins cleave Met-Lys and Arg-Ser bonds in kininogen to release Lys-bradykinin.
Domains: Trypsin (PF00089)

Associated metabolites
Kallidin

Pathways
Endocrine and other factor-regulated calcium reabsorption (map04961); Renin-angiotensin system (map04614)

Gene Ontology
Molecular function: serine-type endopeptidase activity

References
PMID 7916636